Isopentenyl diphosphate biosynthesis via DXP pathway in Salmonella paratyphi C (strain RKS4594)

Class: Isoprenoid biosynthesis

Sub-pathway: isopentenyl diphosphate from 1-deoxy-D-xylulose 5-phosphate
Step 2 of 6: 2-C-methyl-D-erythritol 4-phosphate cytidylyltransferase, gene ispD (SPC_2973), UniProt C0PXA7, EC 2.7.7.60
  2-C-methyl-D-erythritol 4-phosphate + CTP + H(+) = 4-CDP-2-C-methyl-D-erythritol + diphosphate [RHEA:13429]
  Function: Catalyzes the formation of 4-diphosphocytidyl-2-C-methyl-D-erythritol from CTP and 2-C-methyl-D-erythritol 4-phosphate (MEP).
  Evidence for the pathway: by sequence model
Step 3 of 6: 4-diphosphocytidyl-2-C-methyl-D-erythritol kinase, gene ispE (SPC_1953), UniProt C0Q357, EC 2.7.1.148
  4-CDP-2-C-methyl-D-erythritol + ATP = 4-CDP-2-C-methyl-D-erythritol 2-phosphate + ADP + H(+) [RHEA:18437]
  Evidence for the pathway: by sequence model
Step 4 of 6: 2-C-methyl-D-erythritol 2,4-cyclodiphosphate synthase, gene ispF (SPC_2972), UniProt C0PXA6, EC 4.6.1.12
  4-CDP-2-C-methyl-D-erythritol 2-phosphate = 2-C-methyl-D-erythritol 2,4-cyclic diphosphate + CMP [RHEA:23864]
  Cofactors: a divalent metal cation
  Evidence for the pathway: by sequence model
Step 6 of 6: 4-hydroxy-3-methylbut-2-enyl diphosphate reductase, gene ispH (SPC_0052), UniProt C0Q4I9, EC 1.17.7.4
  isopentenyl diphosphate + 2 oxidized [2Fe-2S]-[ferredoxin] + H2O = (2E)-4-hydroxy-3-methylbut-2-enyl diphosphate + 2 reduced [2Fe-2S]-[ferredoxin] + 2 H(+) [RHEA:24488]
  dimethylallyl diphosphate + 2 oxidized [2Fe-2S]-[ferredoxin] + H2O = (2E)-4-hydroxy-3-methylbut-2-enyl diphosphate + 2 reduced [2Fe-2S]-[ferredoxin] + 2 H(+) [RHEA:24825]
  Cofactors: [4Fe-4S] cluster
  Function: Catalyzes the conversion of 1-hydroxy-2-methyl-2-(E)-butenyl 4-diphosphate (HMBPP) into a mixture of isopentenyl diphosphate (IPP) and dimethylallyl diphosphate (DMAPP). Acts in the terminal step of the DOXP/MEP pathway for isoprenoid precursor biosynthesis.
  Evidence for the pathway: by sequence model
